Sphingolipid metabolism in Arabidopsis thaliana
Subsystem of Published model iRS1597, a genome-scale metabolic model of Arabidopsis thaliana. It holds 12 reactions and 79 genes.
The model file names no subsystems; reactions are grouped by the subsystem or pathway that their identifiers have in BiGG, VMH, KEGG or MetaCyc, so a group may be only a fragment of its pathway.

- L-Serine + H+ + Palmitoyl-CoA → CoA + CO2 + 3-Dehydrosphinganine in the cytoplasm. Palmitoyl-CoA:L-serine C-palmitoyltransferase (decarboxylating), encoded by (SPT1 [AT3G48780] and AT3G48790) or LCB2 [AT5G23670].
- NADPH + H+ + 3-Dehydrosphinganine → NADP+ + Sphinganine in the cytoplasm. Sphinganine:NADP+ 3-oxidoreductase, no gene assigned.
- Fatty acid + Sphinganine → H2O + Dihydroceramide in the cytoplasm. N-acylsphingosine amidohydrolase, no gene assigned.
- Oxygen + Hydrogen-donor + Dihydroceramide → 2 H2O + Hydrogen-acceptor + N-Acylsphingosine in the cytoplasm. R06519_c, encoded by (CYP78A8 [AT1G01190] or CYP86A4 [AT1G01600] or CYP77B1 [AT1G11600] or CYP71A18 [AT1G11610] or CYP71B28 [AT1G13090] or CYP71B29 [AT1G13100] or CYP78A5 [AT1G13710] or CYP71A12 [AT2G30750] or CYP90D1 [AT3G13730] or CYP71B16 [AT3G26150] or CYP71B17 [AT3G26160] or CYP71B19 [AT3G26170] or CYP71B21 [AT3G26190] or CYP71B22 [AT3G26200] or CYP71B23 [AT3G26210] or CYP71B3 [AT3G26220] or CYP71B24 [AT3G26230] or CYP71B25 [AT3G26270] or CYP71B4 [AT3G26280] or CYP71B26 [AT3G26290] or CYP71B34 [AT3G26300] or CYP71B35 [AT3G26310] or CYP71B36 [AT3G26320] or PAD3 [AT3G26830] or BR6OX2 [AT3G30180] or CYP71B38 [AT3G44250] or CYP76G1 [AT3G52970] or CYP71B5 [AT3G53280] or CYP71B30P [AT3G53290] or CYP71B31 [AT3G53300] or CYP94D2 [AT3G56630] or CYP71A19 [AT4G13290] or CYP71A20 [AT4G13310] or CYP705A2 [AT4G15350] or CYP705A3 [AT4G15360] or CYP82C4 [AT4G31940] or CYP81H1 [AT4G37310] or CYP81D5 [AT4G37320] or CYP81D4 [AT4G37330] or CYP81D3 [AT4G37340] or CYP81D2 [AT4G37360] or CYP81D8 [AT4G37370] or CYP81F3 [AT4G37400] or CYP81F4 [AT4G37410] or CYP91A2 [AT4G37430] or CYP77A9 [AT5G04630] or CYP77A4 [AT5G04660] or CPD [AT5G05690] or CYP78A7 [AT5G09970] or CYP86B1 [AT5G23190] or CYP71A15 [AT5G24950] or CYP71A14 [AT5G24960] or CYP71B11 [AT5G25120] or CYP71B12 [AT5G25130] or CYP71B13 [AT5G25140] or CYP71B14 [AT5G25180] or CYP81D1 [AT5G36220] or BR6OX1 [AT5G38970] or CYP71A16 [AT5G42590] or CYP96A4 [AT5G52320] or CYP81F2 [AT5G57220] or CYP71B10 [AT5G57260] or CYP86A1 [AT5G58860]) or LYC [AT3G10230] or BT2 [AT3G48360] or DES-1-LIKE [AT4G04930] or FAH1 [AT4G36220] or ROT3 [AT4G36380] or CYP84A4 [AT5G04330] or BR6OX1 [AT5G38970] or LUT2 [AT5G57030].
- H2O + Sphinganine 1-phosphate ⇌ Orthophosphate + Sphinganine in the cytoplasm. 3-sn-phosphatidate phosphohydrolase, encoded by AT1G28090.
- ADP + 2 H+ + Ceramide 1-phosphate → ATP + N-Acylsphingosine in the cytoplasm. ATP:ceramide 1-phosphotransferase, no gene assigned.
- Sphinganine 1-phosphate → Ethanolamine phosphate + Hexadecanal in the cytoplasm. Sphinganine-1-phosphate pamlmitaldehyde-lyase, encoded by DPL1 [AT1G27980].
- H2O + Digalactosylceramide → D-Galactose + Galactosylceramide in the cytoplasm. Digalactosylceramide galactohydrolase, encoded by AT3G56310.
- Sphingosine 1-phosphate → Ethanolamine phosphate + Hexadecenal in the cytoplasm. sphingosine-1-phosphate palmitaldehyde-lyase, encoded by DPL1 [AT1G27980].
- H2O + Sphingosine 1-phosphate ⇌ Orthophosphate + Sphingosine in the cytoplasm. 3-sn-phosphatidate phosphohydrolase, encoded by AT1G28090.
- UDP-D-galactose + Glucosylceramide ⇌ UDP + H+ + beta-D-Galactosyl-1,4-beta-D-glucosylceramide in the cytoplasm. R03354_c, encoded by CALS1 [AT1G05570].
- H2O + beta-D-Galactosyl-1,4-beta-D-glucosylceramide → D-Galactose + Glucosylceramide in the cytoplasm. beta-D-Galactosyl-1,4-beta-D-glucosylceramide galactohydrolase, encoded by BGAL2 [AT3G52840] or AT3G54440.

Genes: SPT1, AT3G48790, LCB2, DPL1, CALS1, BGAL2, AT3G54440, AT3G56310, AT1G28090, CYP78A8, CYP86A4, CYP77B1, CYP71A18, CYP71B28, CYP71B29, CYP78A5, CYP71A12, CYP90D1, CYP71B16, CYP71B17, CYP71B19, CYP71B21, CYP71B22, CYP71B23, CYP71B3, CYP71B24, CYP71B25, CYP71B4, CYP71B26, CYP71B34, CYP71B35, CYP71B36, PAD3, BR6OX2, CYP71B38, CYP76G1, CYP71B5, CYP71B30P, CYP71B31, CYP94D2, CYP71A19, CYP71A20, CYP705A2, CYP705A3, CYP82C4, CYP81H1, CYP81D5, CYP81D4, CYP81D3, CYP81D2, CYP81D8, CYP81F3, CYP81F4, CYP91A2, CYP77A9, CYP77A4, CPD, CYP78A7, CYP86B1, CYP71A15, CYP71A14, CYP71B11, CYP71B12, CYP71B13, CYP71B14, CYP81D1, BR6OX1, CYP71A16, CYP96A4, CYP81F2, CYP71B10, CYP86A1, LYC, BT2, DES-1-LIKE, FAH1, ROT3, CYP84A4, LUT2